Prrt2 (MGI:MGI:1916267)
GO-CAM causal activity model. Organism: Mus musculus.

Annotated activities:
- Prrt2 has SH3 domain binding [PMID 26797119]
- Prrt2 acts causally upstream of or within neuromuscular process controlling posture [GO_REF:0000008]
Other statements:
- Prrt2 (located in membrane) [PMID 22101681]
- Prrt2 (located in neuron projection) [PMID 26797119]
- Prrt2 (located in plasma membrane) [PMID 26797119]